Methyltestosterone
Danio rerio, Comparative Toxicogenomics Database, MeSH D008777

Methyltestosterone results in decreased expression of mRNA:
- abca1a, abtb2a, acsl4a, acta1a, adgrg6, adh8b, aff2, agxta, alas2, aldob, ambp, ank2b, ankrd24, anks1b, anp32e, anxa1c, apba1b, apc, apoa1b, apoa2, apoa4b.2, apoba, apobb.1, apoc1, apoc2, apoda.1, apoea, aqp8a.1, arl3l1, arr3a, astn1, atn1, atp1b2b, atp2b1b, atp2b3a, atp6v0cb, ba1l, bcl11ba, bhlhe22, bhlhe23, bsnb, ca10a, ca7, cabp7b, cacng2b, cacng3b, calb2a, caln1, caln2, camk2d2, camkva, camta1a, caskin1, cbx1b, ccdc88aa, ccl34b.1, ccng2, cdk5r2a, cdkl5, celf5a, celf5b, ces2a, ces3, cetp, chd3, chd5, chst1, chst12a, ckbb, cldn7a, cldnk, clstn3, cmasb, cnksr2b, cntn4, cntnap2a, cntnap3, col10a1a, col6a3, col8a2, col9a1a, cox4i1l, cpe, crabp1a, crmp1, crx, crybgx, crygm1, crygm2d20, crygm3, crygm4, crygm5, crygm6, crygm7, crygs2, csmd2, cspg5a, ctbp2a, cuedc1a, cygb1, dab1a, dab1b, dao.3, ddit4, defbl1, dhrs13a.2, diabloa, dnajc6, dnm1b, dock3, dpf3, dpydb, dscaml1, egln3, elavl4, elovl4b, emilin3a, eml1, enam, eno2, epd, epha8, erbin, erlin2, esrrga, etnk2, fabp10a, faimb, fam78ba, fbp1b, fezf2, fgfbp2b, fgg, fhod3b, fkbp5, foxn3, foxp2, fstl5, fut9a, fxyd6l, gabbr1b, gabbr2, gabra1, gabrb4, gabrg2, gatm, gcga, gfra1a, ggctb, glmnb (PMID 29458080)
- gnao1b, gnat1, gnb3a, gng13b, gng2, gng3, gngt1, gngt2a, gngt2b, gpm6ba, gpnmb, gpr27, gpr85, gria1a, gria2b, grid1b, grik1a, grin1b, grm4, gstk1, guk1b, hamp, hapln1b, hbbe2, hemgn, nsg2, hoxc13a, hpda, hspb9, hunk, igsf21a, igsf21b, insyn1, ip6k2a, ip6k2b, iqsec3a, irx4a, itsn1, jarid2a, junba, kcnip1b, kcnj11l, kcnma1a, kcnn1b, khdrbs2, kif19, kif1aa, klf2a, klhdc8a, krt95, lcor, ldhbb, lenep, lhx4, lmo3, lpin1a, lratb.2, lrfn4b, lrfn5b, lrrtm1, lyz, macf1a, mansc1, map1aa, map7d2b, mapkbp1, mapta, maptb, matn1, mb, mbpa, mbpb, megf11, mettl4, mia, mical3b, mthfd1a, mtnr1bb, muc5.2, mybpha, myh7bb, myoz3a, myt1la, napgb, ndrg1b, ndrg4, nefmb, neurl1aa, neurod1, neurod2, neurod6a, neurod6b, nexmifa, nfia, nfil3-6, nfixa, nfixb, nme2a, nmnat1, nog3, nol4la, nos1apb, nptnb, nr4a3, nrgna, nrsn1, nrxn1a, nrxn2a, nrxn3a, nsfa, ntng2a, ntng2b, ogfrl1, olfm1a, olfm1b, olfm2a, olfm3a, opn1lw2, opn6a, or94a1, otx5, pacsin1a, pals2b, parp6a, pcbp3, pcdh1a, pcdh1a6, pcdh1g18, pcdh1g2, pcdh1g22, pcdh1g26, pcdh1g32, pcdh1g33, pcdh1g9, pcdh1g12, pcdh1g27, pcdh2a10, pcdh2a22, pcdh2a27, pcdh2a28, pcdh2a30, pcdh2a31, pcdh2a32, pcdh2a33, pcdh2a34, pcdh2a35, pcdh2a36, pcdh2a8, pcdh2a29, pcdh2g1.2 (PMID 29458080)
- pcdh2g12, pcdh2g16, pcdh2g20, pcdh2g28, pcdh2g29, pcdh2g3, pcdh2g4, pcdh2g5, pcdh2g6, pcdh2g7, pcdh2g8, pcdh2g9, pcdh8.1, pcp4a, pcp4l1, pde6gb, pde6ha, pgpep1l, phactr3a, phactr3b, pkib, plch2a, plppr3b, pltp, pmchl, pmelb, ponzr3, ponzr4, pou4f2, pou6f2, ppp1r14c, ppp1r9bb, ppp2r2ca, prdm8b, prom1b, prox3, prrt2, prss1, ptprt, pvalb5, pvalb6, pvalb8, pygmb, rab3c, rab42a, rab6ba, ralgps1, rbfox1, rbp2a, rbp2b, rbp4l, rcan3, rcvrn2, rcvrna, rdh8a, rem1, rgs20, rgs5a, ric8a, rims1a, rims2a, rlbp1a, rnasekb, rnd1a, rnf145a, robo2, rom1b, roraa, rorab, rp1l1a, rpe65a, rpgrb, rs1a, rsrp1, rtn1b, runx1t1, rax, s100s, s100t, samd7, samsn1a, scg3, scg5, scml4, sdr42e2, selenop, sema6d, septin5b, septin8b, serinc1, sertad4, sez6b, sfrp1b, sgip1a, sh3pxd2aa, shisa7b, shisa9b, six7, slc1a2b, slc35g2b, slc38a3a, slc6a1a, slc6a1b, snap25a, snap25b, snap91a, sncb, sord, sowahcb, sox6, sp5l, spock2, st8sia5, stx1b, stxbp1b, sult3st3, sult3st4, susd4, sv2ba, sv2bb, syn1, syne1b, syngr1a, sypb, syt1a, syt2a, syt3, syt5b, tafa1a, tafa5a, tal1, tcf4, tcn2, tefb, tenm3, tfa, tfap2b, tfap2e, timd4, tkta, tm6sf2b, tmeff2a, tmem244, tmem63bb, tmsb2, tmx3a, tnfrsf9a, tnk2a, tnmd, tnni2b.1 (PMID 29458080)
- tnr, tnxba, trhde.1, trim9, ttn.1, ttn.2, ttyh1, tub, tulp1a, uox, vsx1, vtna, vtnb, zfpm2a, znf385c, znf395b, znf536, znrf1 (PMID 29458080)

Methyltestosterone results in increased expression of mRNA:
- aacs, abcb5, abcc13, afap1, ahdc1, angptl7, anp32b, antxr1b, arf4a, arhgef3l, arrdc3b, asb14b, asb2b, asb5a, asf1ba, atad2, atf3, atoh7, bmb, btbd3a, bub1, bub1ba, c6.2, cacng5a, cad, cadm1a, casp8, cblb, ccar2, ccnb3, ccnd1, cd28, cdc25b, cdc6, cdca5, cdca7a, cdca7l, cdca8, cdk2, cdkn1a, cemip2, cenpe, cenpf, cenpk, cenpp, cep135, cep152, cep57l1, cip2a, cnbpa, crabp2a, crispld1b, crp3, csde1, ctss2.1, cxcl18b, cyp11c1, cyp17a2, cyp1b1, cyp26c1, dglucy, dlb, dlc, dlgap5, dock4b, dtl, dut, e2f7, ebp, ect2, eif5a2, eme1, esco2, f2rl2, fads2, fam117bb, fanci, fdft1, fip1l1a, fn1b, fosab, foxa1, foxn4, ftr19, fzd5, gaa, gadd45aa, gadd45gb.1, ghrh, glb1l, gli1, gp9, gpank1, gpr135, haus4, hdlbpa, her2, hes2.1, hes2.2, hif1al, hmga1a, hmgb2a, hmgcra, hmgcs1, hmx3b, hpcal1, hsd17b7, inpp5b, insig1, irg1l, isg15, isg20, itpr1b, ivns1abpb, jam3b, kansl1l, kcnq2a, kif20ba, kif22, kif2c, kmt5ab, knl1, ipo5, lacc1, lbr, lgmn, lin28ab, lmnb1, lnx1, lrmda, lrtm2b, lss, magi2a, mat2al, mavs, mcm3, mcm7, mdm2, mis18bp1, mkln1, mllt10, mmp2, mmp9, mms22l, ms4a17a.3, msmo1, mus81, mvda, mybl1, mybl2b (PMID 29458080)
- nasp, ncapd2, ncaph, ndc80, notch1a, nsdhl, ntn1a, nuf2, odc1, padi2, paqr5a, parp2, parpbp, pbk, pclaf, pcna, pcolce2b, pde7a, pdia4, phlda2, phlda3, phykpl, pimr169, pimr213, plk1, pold2, ppp2r5cb, prdx1, primpol, ptgdsb.1, ptgdsb.2, pttg1, pygo2, rapgef4a, rbm18, rnaseh2b, rpa2, rpa3, rps27.2, rrm2, sc5d, scarb2a, scrt1a, sec22ba, sf3a1, shisa4, six4b, skp2, slbp, slc1a3a, slc25a29, slc4a11, slc60a1b, slc6a6a, smc2, smc4, smtnb, sox21a, sp8b, sprb, sqlea, srd5a1, sst2, stat3, stmn1a, stx5al, stxbp4, suz12a, tab3, tat, tecra, tefm, tk1, tm4sf1, tmem39a, tmem97, tmpoa, tp53, tpd52l2b, tpx2, trip13, trpc5a, ttk, ttyh2, tyms, ube2c, ube2t, uhrf1, vrk2, wdr76, ybx1, zap70, zcchc4, znf1156, znf367, znf995, zwilch (PMID 29458080)
- cyp19a1b (PMID 11555854)

Interactions in context:
- Methyltestosterone binds to and results in increased activity of AR protein (PMID 33049310)
- Methyltestosterone binds to and results in increased activity of ESR1 protein (PMID 33049310)
- Methyltestosterone binds to and results in increased activity of ESR2A protein (PMID 33049310)
- Methyltestosterone binds to and results in increased activity of ESR2B protein (PMID 33049310)
